MNXR96075: Arsenate transporter via sodium antiport (periplasm)

Reaction: arsenate [side 1] + Na(+) [side 2] = arsenate [side 2] + Na(+) [side 1]
Mass and charge balanced. Transport between compartments.
Compounds:
- arsenate (MNXM1137656; chebi:48597), HAsO4, charge -2, SMILES [H]O[As](=O)([O-])[O-]
- Na(+) (MNXM27; chebi:29101), Na, charge 1, SMILES [Na+]

The same reaction in each source database:
- BiGG ASO4t4pp (Arsenate transporter via sodium antiport (periplasm)): Sodium [cytosol] + Arsenate [periplasm] = Arsenate [cytosol] + Sodium [periplasm]
